microRNA: rno-miR-3068-3p
Species: Rattus norvegicus
Database: miRTarBase
Content: experimentally tested microRNA to target interactions; genes are those of the organism named

Repressed targets with strong evidence (1):
- Kcnip4 (potassium voltage-gated channel interacting protein 4): Luciferase reporter assay, qRT-PCR, Western blotting; PMID 31792968
